2-(alpha-D-Mannosyl)-3-phosphoglycerate (cpd08355) in ModelSEED biochemistry

formula C9H14O12P, charge -3, mass 346.0; SMILES O=C([O-])C(COP(=O)([O-])[O-])O[C@H]1O[C@H](CO)[C@@H](O)[C@H](O)[C@@H]1O; InChIKey RJDBNSZFZDWPFL-WEDYNZIRSA-K

Synonyms: 2-(alpha-D-mannopyranosyloxy)-3-(phosphonatooxy)propanoate; 2-(alpha-D-mannosyl)-3-phosphonatoglycerate trianion; 2-O-(alpha-D-mannosyl)-3-phospho-D-glycerate; 2-O-(alpha-D-mannosyl)-3-phosphoglycerate; mannosyl-3-phospho-D-glycerate; mannosyl-3-phosphoglycerate

KEGG C11516; MetaCyc ALPHA-D-MANNOSYL-3-PHOSPHOGLYCERATE; ChEBI 57744

Formed in:
- GDP-mannose + 3-Phosphoglycerate <=> GDP + H+ + 2-(alpha-D-Mannosyl)-3-phosphoglycerate (rxn04021, EC 2.4.1.217)
Consumed in:
- H2O + 2-(alpha-D-Mannosyl)-3-phosphoglycerate => Phosphate + alpha-Mannosylglycerate (rxn04037, EC 3.1.3.70)